MNXR197985: D-arabinitol:NADP+ oxidoreductase

Reaction: D-arabinitol (MNXM1018) + NADP(+) (MNXM5) = alpha-D-ribulose (MNXM1371691) + H(+) (MNXM1) + NADPH (MNXM738702)
Mass and charge balanced.
EC numbers: 1.1.1.287 (D-arabinitol dehydrogenase (NADP(+)))

The same reaction in each source database:
- KEGG R07144 (D-arabinitol:NADP+ oxidoreductase): D-Arabitol + NADP+ <=> D-Ribulose + NADPH + H+
- ModelSEED rxn04942 (D-arabinitol:NADP+ oxidoreductase; ARD1p; D-arabinitol dehydrogenase (NADP+); D-arabitol dehydrogenase 1; NADP+-dependent D-arabitol dehydrogenase; R07144): NADP + D-Lyxitol = NADPH + H+ + D-Ribulose
- ModelSEED rxn15661 (D-arabinitol:NADP+ oxidoreductase; R07144): NADP + D-Lyxitol = NADPH + H+ + alpha-D-Ribulose
